Organism: Homo sapiens

Complexes listed under this subunit:
1. HT_SC_Cluster327: ACO1, IREB2, [this subunit], NGB [Compleat]

Subunit: ACO2